Regulon: MalR2 regulon
Organism: Bacillus halodurans C-125
Source: RegPrecise 3
Regulator type: Transcription factor
Regulation mode: repressor
Size: 7 genes in 4 operons
Method: comparative genomics reconstruction; positions are relative to the first gene's start codon
Biological process: Maltose utilization; Maltodextrin utilization
Effector: Maltose
Regulator family: LacI
Regulator locus tag: BH2923
Regulog: MalR2 - Bacillales

Regulated operons:
- nplT. Site: TTAGGAAATCGTTTGCACAA at -254 (score 6.1). Genes: nplT (BH2927): Neopullulanase (EC 3.2.1.135).
- malE-malF-malG-malR2. Site: TTGTGCAAACGATTTCCTAA at -87 (score 6.2). Genes: malE (BH2926): Maltose/maltodextrin ABC transporter, substrate-binding protein; malF (BH2925): Maltose/maltodextrin ABC transporter, permease protein 1; malG (BH2924): Maltose/maltodextrin ABC transporter, permease protein 2; malR2 (BH2923): Maltose utilization transcriptional regulator MalR2, LacI family.
- BH0413. Site: TTGTGCAAACGTTTGCCTAA at -41 (score 6.3). Genes: BH0413: Predicted alpha-amylase precusrsor.
- BH2903. Site: TTACGTAAACGTTTTCGTTA at -32 (score 5.4). Genes: BH2903: Oligo-1,6-glucosidase (EC 3.2.1.10).
